Kinetic measurements of one enzymatic reaction
Azospirillum brasilense: L-arabinose 1-dehydrogenase [NAD(P)+] (EC 1.1.1.376), araA (Q53TZ2). Source: Cloning, expression, and characterization of bacterial L-arabinose 1-dehydrogenase involved in an alternative pathway of L-arabinose metabolism (PMID 16326697).
  forward direction; rate law Michaelis-Menten; pH 9, 30 °C; Km(D-Galactose) 0.000109 ± 3e-06 M, kcat/Km(D-Galactose) 2.4e+05 ± 6667 M^-1 s^-1, concentration(D-Galactose) 5e-05 to 0.0005 M, Vmax 0.0005933 ± 1.667e-06 katal g^-1, kcat 26 ± 0.1667 s^-1, concentration(NADP+) 0.001 M
Trichoderma reesei: D-xylose 1-dehydrogenase (NADP+) (EC 1.1.1.179).
  forward direction; rate law Michaelis-Menten; recombinant; pH 8.1, 30 °C; kcat 8.9 s^-1, concentration(NADP+) 0.0008 M, Vmax 0.000205 katal g^-1, Vmax/Km(D-Galactose) 89 M^-1 s^-1, Km(D-Galactose) 0.1 M

Reaction: NADP+ + D-Galactose <-> H+ + NADPH + D-Galactono-1,4-lactone (SABIO-RK)
Pathways: Galactose metabolism; Metabolic pathways
KEGG Reaction: R01097
MetaNetX Reaction: MNXR173154